Immunomodulatory Properties of Biologically Active Components of Spices Against SARS-CoV-2 and Pan Beta-Coronaviruses
Potential Immunomodulatory Properties of Biologically Active Components of Spices Against SARS-CoV-2 and Pan β-Coronaviruses. Sourodip Sengupta, et al. Front Cell Infect Microbiol. 2021;11:729622. PMC8431827, F4

Graphical demonstration of predicted SARS-CoV-2 infection, ACE2 blockage, oxidative stress, and RAAS imbalance. (A) Binding of SARS-CoV-2 to ACE2 (1) followed by profuse replication, transcription and translation (2) of SARS-CoV-2 in the host cell leads to endoplasmic reticulum (ER) stress due to accumulation of newly synthesized viral proteins in the ER (3). Protein overload in the ER leads to reactive oxygen species (ROS) generation in the ER (4). Further, ER stress also induces mitochondrial ROS production (5). Together, ER stress and ROS accumulation lead to inflammation and apoptosis. (B) Renin, angiotensin and aldosterone together constitute the Renin-Angiotensin-Aldosterone System (RAAS) and its imbalances in SARS-CoV-2 infection. Angiotensinogen is produced in the liver and cleaved by renin to form angiotensin (I). Angiotensin I is converted to angiotensin II by angiotensin-converting enzyme (ACE). This conversion occurs in the lungs, where ACE is expressed by vascular endothelial and lung epithelial cells. During homeostasis, Angiotensin I is acted upon by ACE2 to generate Angiotensin-(1-9), which is cleaved by ACE to generate Angiotensin-(1-7). Further, ACE2 also cleaves Angiotensin II into Angiotensin-(1-7). Angiotensin-(1-7) via Mas receptor mediates antioxidative and anti-inflammatory responses. Angiotensin II binds to one of two G-protein coupled receptors, the AT1 and AT2 receptors. SARS-CoV2 binding to its potent ACE2 receptor diminishes ACE2 function, skewing the ACE/ACE2 equilibrium to a predominant pro-inflammatory ACE-Ang II-AT1R axis signaling. Imbalances in the RAAS system can alter the AT2R -MasR pathway, which is very important for vasodilation, angiogenesis, anti-inflammatory, antioxidative, and antiapoptotic activities. In contrast, AT1R pathway is important for vasoconstriction, inflammation, oxidative stress, and apoptosis. Virus binding to ACE2 dysregulates AT2R-MasR pathway. Imbalances of ACE and ACE2 generate ROS, leading to oxidative stress, which causes hyperinflammation. In addition, hyperinflammation with cellular oxidative stress imbalances causes disease severity and when reaches its climax leads to respiratory failure as discussed in and . Spices could potentially inhibit inflammation and restore homeostasis. Created with BioRender.com.
